PCCB (propionyl CoA carboxylase, beta polypeptide)
Signalling relations curated in SPIKE. Organism: Homo sapiens.

Upstream: MYC activates (+) PCCB by transcription regulation. MYC putative target genes [Zeller 2006, PMID 17093053]